Pathway figure: Effects of a glucokinase activator on hepatic intermediary metabolism: study with 13C-isotopomer-based metabolomics
Paper: Effects of a glucokinase activator on hepatic intermediary metabolism: study with 13C-isotopomer-based metabolomics. Itzhak Nissim, et al. Biochem J. ;444(3):537-551. PMC3679927, F11
Text mining of the figure suggests these Homo sapiens genes: PDHB, PDHX, PC, PDHA1, PDHA2, DLD, DLAT

Caption: On the left-hand side are listed the potential benefits (i.e. glycogen synthesis, ammonia detoxification and improved energy balance), and on the right-hand side are given the potential risks of GKA (lactic acidosis, lipogenesis and the possibility of triglyceride accumulation in the liver). +, stimulation and/or increased generation; −, inhibition and/or decreased generation. The present findings demonstrate that the stimulation of glycolysis by GKA resulted in numerous changes in normal hepatic metabolism, including: (i) enhanced direct pathway of glycogen synthesis, but decreased gluconeogenesis; (ii) augmented anaplerosis and, associated with this, increased flux through the TCA cycle and generation of glutamate, aspartate or citrate (cataplerosis); (iii) the increased flux through the TCA may enhance the generation of NADH and thus ATP synthesis, resulting in an improved hepatic phosphorylation potential and energetic state; (iv) stimulated synthesis of NAG, and enhanced detoxification of NH3 through ureagenesis; (v) increased generation and output of lactate, which could lead to lactic acidosis; and (vi) increased levels of citrate may augment hepatic lipogenesis and thus accumulation of triglycerides. OXA, oxaloacetate.
